RAB9B: pathway-derived functional interactions
Reactome functional interaction network. Organism: Homo sapiens.

- RAB9B is functionally linked, without direction, to [same complex, shared input] RHOBTB3.